ATG12 (ATG12 autophagy related 12 homolog (S. cerevisiae))
Signalling relations curated in SPIKE. Organism: Homo sapiens.

- Member of: Atg5/12 (complex)
- Upstream: ATG10 activates (+) the regulation of ATG5 by ATG12, acting on ATG12 [Shintani 1999, PMID 10508157] [Mizushima 2002, PMID 12482611]
- Upstream: ATG10 activates (+) ATG12. promotes ubiquitin-like reaction
ATG10 functions as E2-like for ATG12 [Shintani 1999, PMID 10508157] [Mizushima 2002, PMID 12482611] [Ohsumi 2001, PMID 11265251]
- Upstream: ATG7 activates (+) ATG12. Promotes ubiquitin-like pathway
ATG7 functions as E1 for ATG12 [Tanida 2002, PMID 11890701] [Ichimura 2000, PMID 11100732] [Mizushima 1998, PMID 9759731] [Ohsumi 2001, PMID 11265251]
- Upstream: ATG10 activates (+) the regulation of ATG16L1 by Atg5/12, acting on ATG12 [Mizushima 2002, PMID 12482611] [Shintani 1999, PMID 10508157]
- Downstream: ATG12 activates (+) ATG5 [Mizushima 1998, PMID 9852036] [Ohsumi 2001, PMID 11265251] [Mizushima 1998, PMID 9759731]
- Interacts with: HNRNPA0 (Y2H) [PMID 17145710, 17353931]; MRPL23 (Y2H) [PMID 17145710, 17353931]; PTK2 (IP) [PMID 16189514]; OTUD4 (Y2H) [PMID 17145710, 17353931]; MRPS23 (Y2H) [PMID 17145710, 17353931]; HNRNPAB (Y2H) [PMID 17145710, 17353931]; POP5 (IP) [PMID 17353931]; KRTAP4-12 (IP) [PMID 16189514, 16713569]; PLSCR1 (IP) [PMID 16189514, 16713569]; CCDC59 (Y2H) [PMID 17145710, 17353931]; ATG16L1 (Y2H) [PMID 17145710, 17353931]; EIF3A (Y2H) [PMID 17145710, 17353931]; H2BC5 (Y2H) [PMID 17145710]; AUP1 (IP) [PMID 17353931]; INTS6 (IP) [PMID 17353931]; ATG10 (Y2H) [PMID 17145710, 17353931]; ATG3 (Y2H) [PMID 17145710, 17353931]; GLUL (IP) [PMID 17353931]; SUN2 (IP) [PMID 17353931]; MRM3 (Y2H) [PMID 17145710, 17353931]; CDC37 (Y2H) [PMID 17145710]; CLASP2 (Y2H) [PMID 17145710]; H2BC4 (IP) [PMID 17353931]; SF3B1 (Y2H) [PMID 17145710, 17353931]; DHX36 (Y2H) [PMID 17145710, 17353931]
- Interacts with: SCGB3A1 (IP) [PMID 17353931]; RPS29 (Y2H) [PMID 17145710]; MOV10 (Y2H) [PMID 17145710, 17353931]; LMNB2 (IP) [PMID 17353931]; LMNB1 (Y2H) [PMID 17145710]; MDFI (IP) [PMID 16189514, 16713569]; MAP1B (IP) [PMID 20562859]; TGM3 (Y2H) [PMID 17145710]; POP7 (Y2H) [PMID 17145710]; HNRNPUL1 (Y2H) [PMID 17145710, 17353931]; EIF3E (Y2H) [PMID 17145710]; KRT82 (Y2H) [PMID 17145710, 17353931]; KRT31 (Y2H) [PMID 17145710, 17353931]; DDX6 (Y2H) [PMID 17145710, 17353931]; EPB41L5 (Y2H) [PMID 17145710, 17353931]; SF3A1 (Y2H) [PMID 17145710, 17353931]; RB1CC1 (Y2H) [PMID 17145710]; HNRNPA3 (IP) [PMID 17353931]; EPRS1 (Y2H) [PMID 17145710]; SNRPB2 (Y2H) [PMID 17145710]; ATG5 (Y2H) [PMID 11825910, 17145710, 17353931]